Causal activity model. Organism: Mus musculus.

1. activity of Gnat2 [mutant phenotype: PMID 24403163]
   occurs in: retinal ganglion cell [PMID 24403163]
   is causally upstream of or within L-glutamate import [mutant phenotype: PMID 24403163]
2. activity of Gnat2 [mutant phenotype: PMID 24403163]
   occurs in: synapse [PMID 24403163]
   is causally upstream of or within response to light intensity [mutant phenotype: PMID 24403163]
3. activity of Gnat2 [mutant phenotype: PMID 24403163]
   occurs in: retinal ganglion cell [PMID 24403163]
   is causally upstream of or within response to light intensity [mutant phenotype: PMID 24403163]
4. activity of Gnat2 [mutant phenotype: PMID 24403163]
   occurs in: synapse [PMID 24403163]
   is causally upstream of or within L-glutamate import [mutant phenotype: PMID 24403163]

Gene products: Gnat2

Model: Gnat2 mouse PMID:24403163